Organism: Rattus norvegicus
Source: PhosphoSitePlus regulatory sites

Modified sites with a known effect (2):
- S9 phosphorylation: IIYRDLIsHDELFSD | domain TCTP | function: intracellular localization | PMID 25854427
- S15 phosphorylation: ISHDELFsDIYKIRE | domain TCTP | function: intracellular localization | PMID 25854427

Protein: Tpt1 (tumor protein, translationally-controlled 1)
Protein type: Calcium-binding; Microtubule-binding
UniProt: P63029
